Subunit: SH3GL3
Organism: Homo sapiens

Complexes listed under this subunit:
- SH3GL3 x2 [PDB; PDB:2z0v]